Complex: Cd3g-Cd3e-Cd247-Canx complex
Organism: Mus musculus
Source: CORUM 5.0

Subunits:
Canx
Cd247
Cd3e
Cd3g